Text mining of the figure suggests these Homo sapiens genes: TLR3, TLR7, TLR8, MYD88, IRF3, IRF7, ADAR

Caption: Simplified representation of intracellular pathways activated upon TLR activation and working mechanism of B18R. Activation of TLRs leads to interaction with adaptor molecules TRIF and MYD88. Initiation of successive pathways results in activated transcriptions factors (IRF3, IRF7 and NF-κB) causing production of type 1 IFNs and pro-inflammatory cytokines. Type 1 IFNs in their turn can activate IFN receptors in an autocrine or paracrine fashion. Activation of IFN receptors leads to the production of IFN-stimulated genes (ISG) via the JAK-STAT pathway. ISG can lead to production of proteins included in the signaling pathways (not shown) or proteins inducing mRNA damage or diminished mRNA translation. ssRNA, single-stranded RNA; ds RNA, double-stranded RNA; TLR, Toll-like receptor; TRIF, Toll-IL-1 receptor domain-containing adapter protein inducing IFN-β; MYD88, myeloid differentiation primary response protein 88; IRF, interferon regulatory factor; NF-kB, nuclear factor-κB; IFN, type 1 interferon; JAK-STAT, Janus kinase 1- Signal transducer activator of transcription; ISG, IFN-stimulated genes; OAS, 2’-5’-oligoadenylate synthetase; ADAR, RNA-specific adenosine deaminase; PKR, dsRNA dependent protein kinase.
Paper: Vaccinia Virus Protein B18R: Influence on mRNA Immunogenicity and Translation upon Non-Viral Delivery in Different Ocular Cell Types. An-Katrien Minnaert, et al. Pharmaceutics. 2021 Jan;13(1):74. PMC7827308, F8
Pathway figure: Simplified representation of intracellular pathways activated upon TLR activation and working mechanism of B18R
